EC 2.7.4.6: nucleoside-diphosphate kinase (BRENDA) (part 7 of 14)
Reaction: ATP + nucleoside diphosphate = ADP + nucleoside triphosphate

Expression:
- the NDK enzyme expression is regulated under viral infection; Penaeus vannamei [Lopez-Zavala 2014]
- down-regulated (in human airway cells exposed to hypoxia (3% oxygen) membrane-bound and cytosolic NDPK is inhibited); Homo sapiens [Treharne 2009]
- up-regulated (WSL12 is highly expressed in young tissues); Oryza sativa [Ye 2016]
- up-regulated (exposure of etiolated oat seedlings to red light causes an increase of the enzyme activity by about 42% in nuclear fraction, 7% in etioplastic and 14% in postetioplastic fraction, one of the nuclear isoforms (In) and one isoform isolated from the postnuclear fraction (IIpn) are activated by red light in the presence of phytochrome A purified from etiolated oat coleoptiles); Avena sativa [Hetmann 2009]
- up-regulated (isoform NDPK2 shows an increased level of activity and autophosphorylation in R3-1 plants compared to wild type plants); Pisum sativum [Haque 2010]
- up-regulated (overexpression of NME4 mRNA in several types of tumors); Homo sapiens [Lacombe 2018]
- up-regulated (the expression levels of WSL12 are higher in plants grown at 22°C and 34°C than those grown at 26°C and 30°C); Oryza sativa [Ye 2016]

Localisation:
- cAMP, acting through protein kinase A, regulates translocation of NDPK-B from the cytosol to the apical membrane leading to the formation of a functionally relevant complex between NDPK-B and CFTR; Homo sapiens [Borthwick 2016]
- no NDPK3 in the chloroplasts; Pisum sativum [Hammargren 2007b]
- overview: localization, physiological role; Homo sapiens [Lacombe 2000]
- subcellular localization analysis, overview; Rattus norvegicus, Trypanosoma cruzi strain CL Brener [Lipskaya 2008, Miranda 2008a]
- the NDPK isozymes are localized in different subcelllar compartments, distribution, overview; Arabidopsis thaliana [Hammargren 2007b]
- the enzyme colocalises with actin and calmodulin, but not with macropinosomes; Dictyostelium discoideum [Annesley 2011]
- apical membrane; Homo sapiens [Borthwick 2016]
- chloroplast; Oryza sativa [Ye 2016]
- chloroplast (NDPK2 is exclusively targeted to chloroplasts); Arabidopsis thaliana [Luzarowski 2017]
- chloroplast (NDPK3 is localized to chloroplast); Arabidopsis thaliana [Luzarowski 2017]
- chloroplast (chloroplast stroma); Pisum sativum [Sharma 2007]
- chloroplast (chloroplast-associated protein); Oryza sativa Japonica Group [Zhou 2017]
- chloroplast (isozyme NDPK2 is localized in the stroma, no NDPK3 in the chloroplasts); Arabidopsis thaliana [Hammargren 2007b]
- chloroplast stroma (NDPK2 contains a predicted chloroplast targeting transit peptide of 63 amino acids, import mechanism, overview); Pisum sativum [Sharma 2007]
- cytoplasm; Homo sapiens [Adam 2020]
- cytoplasm (in mycelia, compartmentalization to plasma membrane in darkness and relocalization to cytoplasm under light); Neurospora crassa [Yoshida 2006b]
- cytoplasm (more than 80% of total activity is detected in the cytoplasm); Avena sativa [Hetmann 2009]
- cytoplasmic membrane (cytosolic and plasma membrane-associated enzymes are quite similar, if not identical); Rattus norvegicus [Kimura 1988]
- cytoskeleton; Trypanosoma cruzi [Miranda 2011]
- cytosol; Pseudomonas aeruginosa, Sus scrofa, Bos taurus, Rattus norvegicus, Spinacia oleracea, Columba livia, Solanum chacoense, Leishmania amazonensis, Homo sapiens, Mus musculus, Ovis aries, Dictyostelium discoideum, Trypanosoma cruzi, Arabidopsis thaliana [Kavanaugh-Black 1994, Huitorel 1984, Colomb 1972a, Hemmerich 1992b, Nomura 1991, Parks 1973, Lambeth 1997, Dorion 2006, Kolli 2008, Wieland 2007, Treharne 2009, Annesley 2011, Pereira 2014, Borthwick 2016, Dorion 2018]
- cytosol (cytosolic and plasma membrane-associated enzymes are quite similar, if not identical); Rattus norvegicus [Kimura 1988]
- cytosol (isozyme NDPK1); Oryza sativa [Kihara 2011]
- cytosol (liver); Rattus norvegicus [Parks 1973]
- cytosol (mainly); Trypanosoma cruzi strain CL Brener [Miranda 2008a]
- cytosol (predominant); Xenopus laevis [Buczynski 1990]
- cytosol (predominant localization of NDPK1 in cytosol); Arabidopsis thaliana [Luzarowski 2017]
- endoplasmic reticulum; Homo sapiens [Wieland 2007]
- endoplasmic reticulum membrane; Rattus norvegicus [Baughman 2008]
- etioplast; Avena sativa [Hetmann 2009]
- extracellular (enzyme is secreted into the culture medium); Mycobacterium tuberculosis [Kumar 2005]
- extracellular (enzyme is secreted to the culture medium); Mycobacterium tuberculosis [Chopra 2003, Tiwari 2004]
- extracellular (enzyme secretion); Leishmania amazonensis [Kolli 2008]
- extracellular (the enzyme is secreted); Homo sapiens [Rumjahn 2007]
- glycosome; Trypanosoma cruzi [Los Milagros Camara 2017]
- membrane; Rattus norvegicus, Pseudomonas fluorescens, Homo sapiens, Mus musculus, Ovis aries [Orlov 2007, Mailloux 2008, Wieland 2007, Treharne 2009]
- microbody (liver); Rattus norvegicus [Parks 1973]
- microsome (microsomal membrane); Pisum sativum [Finan 1991]
- microtubule; Trypanosoma cruzi [Miranda 2011]
- mitochondrial inner membrane (NDPK is attached to the outer side of the inner the membrane); Nicotiana tabacum [Valenti 2007]
- mitochondrial inner membrane (structural basis of NDPK-D/mitochondrial membrane interactions via binding of cardiolipin, overview); Homo sapiens [Tokarska-Schlattner 2008]
- mitochondrial inner membrane (structural basis of NDPK-D/mitochondrial membrane interactions, overview); Rattus norvegicus [Tokarska-Schlattner 2008]
- mitochondrial membrane; Rattus norvegicus [Lipskaya 2009]
- mitochondrial outer membrane (in rat liver mitochondria, all NDPK activity of the outer compartment is associated with the cytoplasmic surface of the outer mitochondrial membrane); Rattus norvegicus [Lipskaya 2008]
- mitochondrion; Gallus gallus, Rattus norvegicus, Bos taurus, Helianthus tuberosus, Pisum sativum, Arabidopsis thaliana, Avena sativa, Homo sapiens, Mus musculus [Parks 1973, Kowluru 2002, Johansson 2004, Hammargren 2007b, Johansson 2008, Hetmann 2009, Francois-Moutal 2013, Lacombe 2018]
- mitochondrion (after 2 h from heat shock, rate of ADT/ATP exchange by adenine nucleotide translocator activity, adenylate kinase activity EC 2.7.4.3 and nucleoside diphosphate kinase are inhibited in a non-competitive-like manner. Externally added ascorbate prevents the inhibition); Nicotiana tabacum [Valenti 2007]
- mitochondrion (dual cellular localization in mitochondria and cytosol); Bos taurus [Colomb 1972a]
- mitochondrion (intermembrane space); Pisum sativum [Hammargren 2007a]
- mitochondrion (intermembrane space of mitochondria); Pisum sativum [Hammargren 2007a]
- mitochondrion (isozyme NDPK3); Oryza sativa [Kihara 2011]
- mitochondrion (isozyme NDPK3a is predominantly localized in the mictochondria); Arabidopsis thaliana [Hammargren 2008]
- mitochondrion (located in the mitochondrial intermembrane/cristae space); Homo sapiens [Schlattner 2009]
- mitochondrion (matrix space); Columba livia [Lambeth 1997]
- mitochondrion (slightly); Trypanosoma cruzi strain CL Brener [Miranda 2008a]
- nucleus; Trypanosoma brucei, Avena sativa [Hunger-Glaser 2000, Hetmann 2009, Hetmann 2016]
- nucleus (liver); Rattus norvegicus [Parks 1973]
- particle-bound; Xenopus laevis [Buczynski 1990]
- plasma membrane (associated as complex of NDPK B and G proteinbetagamma-dimers); Rattus norvegicus [Hippe 2007]
- plasma membrane (in mycelia, compartmentalization to plasma membrane in darkness and relocalization to cytoplasm under light); Neurospora crassa [Yoshida 2006b]
- plastid (isozyme NDPK2); Oryza sativa [Kihara 2011]
- sarcoplasm; Merluccius merluccius, Merluccius capensis, Merluccius senegalensis, Merluccius polli, Merluccius paradoxus, Merluccius gayi, Merluccius australis polylepis, Merluccius australis australis, Merluccius productus, Merluccius bilinearis, Macruronus novaezelandiae [Carrera 2007]
- soluble; Rattus norvegicus [Kowluru 1998]
- thylakoid; Arabidopsis thaliana [Hammargren 2007b]

Source tissue:
- HeLa cells are naturally almost devoid of NDPK-D; Homo sapiens [Schlattner 2009]
- NDPK1 is the most highly expressed isozyme, followed by isozymes NDPK3a and NDPK3b, the latter is generally expressed at very low extent but increased in inflorescences and dividing cells; Arabidopsis thaliana [Hammargren 2007b]
- in situ hybridization; Azumapecten farreri [Shi 2008]
- isoform NDPK1 is weakly expressed in leaf sheaths; Oryza sativa [Kihara 2011]
- tissue distribution; Rattus norvegicus [Hemmerich 1992a]
- 16HBE14o- cell; Homo sapiens [Borthwick 2016]
- adductor; Azumapecten farreri [Shi 2008]
- airway epithelium; Mus musculus, Homo sapiens, Ovis aries [Treharne 2009, Borthwick 2016]
- bladder (high expression); Homo sapiens [Lacombe 2018]
- bladder (highest expression); Homo sapiens [Schlattner 2009]
- brain; Sus scrofa, Rattus norvegicus, Bos taurus, Mus musculus [Huitorel 1984, Hemmerich 1992a, Parks 1973, Cuello 2003, Gross 2017]
- brain (low expression); Homo sapiens [Lacombe 2018]
- branchial crown (located in the epidermis of the branchial crown); Pseudopotamilla occelata [Yamaguchi 2016]
- breast carcinoma cell; Homo sapiens [Rumjahn 2007]
- bronchial epithelial cell; Homo sapiens [Treharne 2009, Borthwick 2016]
- cardiac myocyte; Rattus norvegicus [Hippe 2007, Wieland 2007]
- cardiomyocyte; Rattus norvegicus [Hippe 2007]
- cell culture (H50-7209 cell suspension culture); Saccharum officinarum [Moisyadi 1994]
- cell culture (enzyme activity and protein level raise during exponential growth, no rise in activity when supply with sucrose is limited); Solanum chacoense [Dorion 2006]
- coleoptile; Avena sativa [Hetmann 2009]
- colon (intermediate expression); Homo sapiens [Lacombe 2018]
- conidium; Neurospora crassa [Wang 2007]
- conidium (asexual conidia, presence of enzyme during most developmental stages); Neurospora crassa [Yoshida 2006b]
- cotyledon (highly expressed in cotyledons of seedlings); Brassica rapa subsp. oleifera [Shin 2004]
- digestive gland; Azumapecten farreri [Shi 2008]
- embryo; Oryza sativa Japonica Group [Zhou 2017]
- endosperm (moderate expression); Oryza sativa Japonica Group [Zhou 2017]
- endothelial cell; Mus musculus [Gross 2017]
- epidermis (located in the epidermis of the branchial crown); Pseudopotamilla occelata [Yamaguchi 2016]
- epimastigote; Trypanosoma cruzi strain CL Brener, Trypanosoma cruzi [Miranda 2008a, Pereira 2014, Reigada 2020]
- erythrocyte; Homo sapiens, Rattus norvegicus, Oryctolagus cuniculus, Canis lupus familiaris, Felis catus, Platyrrhini, Squalus acanthias, Columba livia, Myxine glutinosa, Phoca vitulina, Papio sp., Anguilla rostrata [Presecan 1989, Gilles 1991, Parks 1973]
- erythrocyte (isoforms A,B in the ratio 1:1); Homo sapiens [Kim 2001]
- fat body (Ndk-3 is expressed relatively equally in all tissues with higher transcript abundance in either Malpighian tubules or fat bodies in 24 or 48 h larvae); Mayetiola destructor [Wang 2018]
- fibroblast; Rattus norvegicus [Baughman 2008]
- flagellum; Trypanosoma cruzi [Miranda 2011]
- flower; Brassica rapa subsp. oleifera, Arabidopsis thaliana [Shin 2004, Hammargren 2007b]
- flower (increased expression during flower maturation); Brassica rapa subsp. oleifera [Shin 2004]
- foot; Azumapecten farreri [Shi 2008]
- foreskin; Homo sapiens [Conery 2010]
- gill; Azumapecten farreri [Shi 2008]
- gill (low activity); Penaeus vannamei [Liu 2017]
- gonad; Azumapecten farreri [Shi 2008]
- H-10 cell; Rattus norvegicus [Hippe 2007]
- HBE135-E6E7 cell; Homo sapiens [Conery 2010]
- heart; Sus scrofa, Bos taurus, Rattus norvegicus [Ayengar 1956, Lascu 1981, Colomb 1972a, Colomb 1972b, Hemmerich 1992a, Parks 1973, Wieland 2007]
- heart (intermediate expression); Homo sapiens [Lacombe 2018]
- heart (much lower NME4 mRNA level than the NME1 and NME2 counterparts); Mus musculus [Lacombe 2018]
- HEK-293 cell; Homo sapiens [Tokarska-Schlattner 2008]
- HEK-293T cell; Homo sapiens [Conery 2010]
- HeLa cell; Homo sapiens [Tokarska-Schlattner 2008, Conery 2010]
- hemocyte (high activity); Penaeus vannamei [Liu 2017]
- hemocyte (the expression level is increased in hemocytes after bacterial challenge); Azumapecten farreri [Shi 2008]
- hemolymph (the expression level is increased in hemolymph after bacterial challenge); Azumapecten farreri [Shi 2008]
- hepatocyte; Rattus norvegicus [Lipskaya 2008]
- hepatoma cell (in hepatocarcinoma derived cell lines, NME4 expression is lower in cell lines with high metastatic potential); Homo sapiens [Lacombe 2018]
- hepatoma cell line (Novikoff); Rattus norvegicus [Parks 1973]
- hepatopancreas (low activity); Penaeus vannamei [Liu 2017]
- hypha (aerial hyphae, presence of enzyme during most developmental stages); Neurospora crassa [Yoshida 2006b]
- inflorescence; Arabidopsis thaliana [Hammargren 2007b]
- inflorescence (moderate expression); Oryza sativa Japonica Group [Zhou 2017]
- intestinal mucosa; Rattus norvegicus [Parks 1973]
- intestine (intermediate expression); Homo sapiens [Lacombe 2018]
- intestine (low activity); Penaeus vannamei [Liu 2017]
- keratinocyte; Homo sapiens [Conery 2010]
- kidney; Rattus norvegicus, Sus scrofa [Hemmerich 1992a, Parks 1973, Baughman 2008]
- kidney (cortex); Sus scrofa [Ayengar 1956]
- kidney (high expression); Homo sapiens [Lacombe 2018]
- kidney (highest expression); Homo sapiens [Schlattner 2009]
- kidney (much lower NME4 mRNA level than the NME1 and NME2 counterparts); Mus musculus [Lacombe 2018]
- larva (highest transcript abundance of Ndk-1 at 24 h old larvae); Mayetiola destructor [Wang 2018]
- leaf; Spinacia oleracea, Impatiens holstii, Beta vulgaris subsp. vulgaris, Pisum sativum, Solanum chacoense, Arabidopsis thaliana, Oryza sativa, Oryza sativa Japonica Group [Nomura 1991, Nomura 1992, Parks 1973, Sharma 2007, Dorion 2006, Hammargren 2007b, Hammargren 2008, Tang 2008, Kihara 2011, Haque 2010, Zhou 2017]
- leaf (highly expressed in leaves and young tissues); Oryza sativa [Ye 2016]
- leaf sheath; Oryza sativa [Kihara 2011]
- leaf sheath (WSL12 is highly expressed in young tissues); Oryza sativa [Ye 2016]
- leaf sheath (high expression); Oryza sativa Japonica Group [Zhou 2017]
- leukocyte (low expression); Homo sapiens [Lacombe 2018]
- liver; Rattus norvegicus, Gallus gallus, Bos taurus, Columba livia [Kimura 1988, Hemmerich 1992a, Parks 1973, Lambeth 1997, Lipskaya 2008, Tokarska-Schlattner 2008, Lipskaya 2009]
- liver (high expression); Homo sapiens [Lacombe 2018]
- liver (highest expression); Homo sapiens [Schlattner 2009]
- liver (much lower NME4 mRNA level than the NME1 and NME2 counterparts); Mus musculus [Lacombe 2018]
- lung; Rattus norvegicus [Parks 1973]
- lymphoid tissue (low activity); Penaeus vannamei [Liu 2017]
- malpighian tubule (Ndk-2, it exhibits highest transcript abundance in Malpighian tubules and is expressed in very low levels in other tissues including salivary glands); Mayetiola destructor [Wang 2018]
- mantle; Azumapecten farreri [Shi 2008]
- mast cell (of the mucosa, RBL-2H3 cell line); Rattus norvegicus [Hemmerich 1992a, Hemmerich 1992b]
- MDA-MB-435S cell; Homo sapiens [Rumjahn 2007]
- meristem (highly expressed in meristems and provascular tissues); Arabidopsis thaliana [Dorion 2018]
- midgut (Ndk-3 is expressed relatively equally in all tissues with higher transcript abundance in either Malpighian tubules or fat bodies in 24 or 48 h larvae); Mayetiola destructor [Wang 2018]
- mucosa (mast cell, cell line RBL-2H3); Rattus norvegicus [Hemmerich 1992a, Hemmerich 1992b]
- muscle; Rattus norvegicus, Oryctolagus cuniculus, Merluccius merluccius, Merluccius capensis, Merluccius senegalensis, Merluccius polli, Merluccius paradoxus, Merluccius gayi, Merluccius australis polylepis, Merluccius australis australis, Merluccius productus, Merluccius bilinearis, Macruronus novaezelandiae [Parks 1973, Carrera 2007]
- muscle (breast muscle); Columba livia [Parks 1973]
- muscle (moderate activity); Penaeus vannamei [Liu 2017]
- muscle (skeletal muscle); Rattus norvegicus [Ishikawa 1992]
- mycelium; Neurospora crassa [Wang 2007]
- mycelium (submerged mycelium, presence of enzyme during most developmental stages); Neurospora crassa [Yoshida 2006b]
- neuroblastoma cell; Homo sapiens [Mocan 2007]
- NRK cell; Rattus norvegicus [Baughman 2008]
- oocyte; Xenopus laevis [Buczynski 1990]
- ovary (intermediate expression); Homo sapiens [Lacombe 2018]
- pancreas; Rattus norvegicus [Kowluru 2002]
- panicle (WSL12 is highly expressed in young tissues); Oryza sativa [Ye 2016]
- perithecium (presence of enzyme during most developmental stages); Neurospora crassa [Yoshida 2006b]
- petal; Arabidopsis thaliana [Hammargren 2007b]
- phloem (companion cells); Arabidopsis thaliana [Dorion 2018]
- pistil; Brassica rapa subsp. oleifera [Shin 2004]
- placenta (isoforms A,B in the ratio 1:3); Homo sapiens [Kim 2001]
- plant ovary (high expression); Oryza sativa Japonica Group [Zhou 2017]
- plant ovule; Arabidopsis thaliana [Hammargren 2007b]
- platelet; Homo sapiens [Lam 1986]
- procambium (maximum levels of NDPK1 expression are found in procambium cells while expression of genes for other isoforms are either absent); Arabidopsis thaliana [Dorion 2018]
- prostate (highest expression); Homo sapiens [Schlattner 2009]
- prostate gland (high expression); Homo sapiens [Lacombe 2018]
- red bone marrow; Oryctolagus cuniculus [Parks 1973]
- retina; Bos taurus, Rattus norvegicus [Cuello 2003, Kowluru 1998]
- root; Vicia faba, Pisum sativum, Saccharum officinarum, Arabidopsis thaliana, Oryza sativa Japonica Group [Parks 1973, Hammargren 2007b, Zhou 2017]
- root (WSL12 is highly expressed in young tissues); Oryza sativa [Ye 2016]
- root (highly expressed in roots of seedlings); Brassica rapa subsp. oleifera [Shin 2004]
- root (predominant localization in meristematic zones and provascular tissues); Solanum chacoense [Dorion 2006]
- salivary gland (highest transcript abundance of Ndk-2 in salivary glands in both 24 h and 48 h old larvae); Mayetiola destructor [Wang 2018]
- Schneider 2 cell (S2 cell); Drosophila melanogaster [Qian 2014]
- seed (immature seed); Oryza sativa [Kihara 2011]
- seedling; Triticum aestivum, Pisum sativum, Avena sativa [Parks 1973, Hetmann 2009, Hetmann 2016]
- seedling (etiolated); Avena sativa [Sommer 1994]
- seedling (expression of NDK2 increases dramatically when seedlings germinated in the dark are transferred into light, not expressed when seedlings are grown in the dark); Brassica rapa subsp. oleifera [Shin 2004]

References:
[Kavanaugh-Black 1994] Kavanaugh-Black, A.; Connolly, D.M.; Chugani, S.A.; Chakrabarty, A.M. Characterization of nucleoside-diphosphate kinase from Pseudomonas aeruginosa: Complex formation with succinyl-CoA synthetase (1994), Proc. Natl. Acad. Sci. USA, 91, 5883-5887.
[Ayengar 1956] Ayengar, P.; Gibson, D.M.; Sanadi, D.R. Transphosphorylations between nucleoside phosphates (1956), Biochim. Biophys. Acta, 21, 86-91.
[Lascu 1981] Lascu, I.; Duc, M.; Cristea, A. Rapid large-scale purification of pig heart nucleoside diphosphate kinase by affinity chromatography on Cibacron Blue 3G-A Sepharose (1981), Anal. Biochem., 113, 207-211.
[Lam 1986] Lam, S.C.T.; Packham, M.A. Isolation and kinetic studies of nucleoside diphosphokinase from human platelets and effects of cAMP phosphodiesterase inhibitors (1986), Biochem. Pharmacol., 35, 4449-4455.
[Presecan 1989] Presecan, E.; Vonica, A.; Lascu, I. Nucleoside diphosphate kinase from human erythrocytes: purification, molecular mass and subunit structure (1989), FEBS Lett., 250, 629-632.
[Gilles 1991] Gilles, A.M.; Presecan, E.; Vonica, A.; Lascu, I. Nucleoside diphosphate kinase from human erythrocytes. Structural characterization of the two polypeptide chains responsible for heterogeneity of the hexameric enzyme (1991), J. Biol. Chem., 266, 8784-8789.
[Huitorel 1984] Huitorel, P.; Simon, C.; Pantaloni, D. Nucleoside diphosphate kinase from brain. Purification and effect on microtubule assembly in vitro (1984), Eur. J. Biochem., 144, 233-241.
[Colomb 1972a] Colomb, M.G.; Chéruy, A.; Vignais, P.V. Nucleoside diphosphokinase from beef heart cytosol. I. Physical and kinetic properties (1972), Biochemistry, 11, 3370-3378.
[Colomb 1972b] Colomb, M.G.; Chéruy, A.; Vignais, P.V. Nucleoside diphosphokinase from beef heart cytosol. II. Characterization of the phosphorylated intermediate (1972), Biochemistry, 11, 3378-3386.
[Kimura 1988] Kimura, N.; Shimada, N. Membrane-associated nucleoside diphosphate kinase from rat liver. Purification, characterization, and comparison with cytosolic enzyme (1988), J. Biol. Chem., 263, 4647-4653.
[Hemmerich 1992a] Hemmerich, S.; Pecht, I. Oligomeric structure and autophosphorylation of nucleoside diphosphate kinase from rat mucosal mast cells (1992), Biochemistry, 31, 4580-4587.
[Hemmerich 1992b] Hemmerich, S.; Pecht, I. A cromoglycate binding protein from rat mast cells of a leukemia line is a nucleoside diphosphate kinase (1992), Biochemistry, 31, 4574-4579.
[Ishikawa 1992] Ishikawa, N.; Shimada, N.; Munakata, Y.; Watanabe, K.; Kimura, N. Isolation and characterization of a gene encoding rat nucleoside diphosphate kinase (1992), J. Biol. Chem., 267, 14366-14372.
[Buczynski 1990] Buczynski, G.; Potter, R.L. Nucleoside diphosphate kinase from Xenopus oocytes; partial purification and characterization (1990), Biochim. Biophys. Acta, 1041, 296-304.
[Finan 1991] Finan, P.M.; White, I.R.; Findlay, J.B.C.; Millner, P.A. Identification of nucleoside diphosphate kinase from pea microsomal membrane (1991), Biochem. Soc. Trans., 20, 10S.
[Nomura 1991] Nomura, T.; Fukui, T.; Ichikawa, A. Purification and characterization of nucleoside diphosphate kinase from spinach leaves (1991), Biochim. Biophys. Acta, 1077, 47-55.
[Nomura 1992] Nomura, T.; Yatsunami, K.; Honda, A.; Sugimoto, Y.; Fukui, T.; Zang, J.; Yamamoto, J.; Ichikawa, A. The amino acid sequence of nucleoside diphosphate kinase I from spinach leaves, as deduced from the cDNA sequence (1992), Arch. Biochem. Biophys., 297, 42-45.
[Moisyadi 1994] Moisyadi, S.; Dharmasiri, S.; Harrington, H.M.; Lukas, T.J. Characterization of a low molecular mass autophosphorylating protein in cultured sugarcane cells and its identification as a nucleoside diphosphate kinase (1994), Plant Physiol., 104, 1401-1409.
[Sommer 1994] Sommer, D.; Song, P.S. A plant nucleoside diphosphate kinase homologous to the human Nm23 gene product: purification and characterization (1994), Biochim. Biophys. Acta, 1222, 464-470.
[Parks 1973] Parks, R.E.; Agarwal, R.P. Nucleoside diphosphokinases (1973), The Enzymes,3rd Ed. (Boyer,P. D. ,ed. ), 8, 307-333.
[Cuello 2003] Cuello, F.; Schulze, R.A.; Heemeyer, F.; Meyer, H.E.; Lutz, S.; Jakobs, K.H.; Niroomand, F.; Wieland, T. Activation of heterotrimeric G proteins by a high energy phosphate transfer via nucleoside diphosphate kinase (NDPK) B and Gb subunits (2003), J. Biol. Chem., 278, 7220-7226.
[Lambeth 1997] Lambeth, D.O.; Mehus, J.G.; Ivey, M.A.; Milavetz, B.I. Characterization and cloning of a nucleoside-diphosphate kinase targeted to matrix of mitochondria in pigeon (1997), J. Biol. Chem., 272, 24604-24611.
[Kim 2001] Kim, S.Y.; Song, E.J.; Chang, K.H.; Kim, E.; Chae, S.K.; Lee, H.; Lee, K.J. Oligomeric structures determine the biochemical characteristics of human nucleoside diphosphate kinases (2001), J. Biochem. Mol. Biol., 34, 355-364.
[Kowluru 1998] Kowluru, A.; Kowluru, R.A. Subcellular localization and characterization of nucleoside diphosphate kinase in rat retina: effect of diabetes (1998), Biosci. Rep., 18, 187-198.
[Hunger-Glaser 2000] Hunger-Glaser, I.; Hemphill, A.; Shalaby, T.; Hanni, M.; Seebeck, T. Nucleoside diphosphate kinase of Trypanosoma brucei (2000), Gene, 257, 251-257.
[Lacombe 2000] Lacombe, M.L.; Milon, L.; Munier, A.; Mehus, J.G.; Lambeth, D.O. The human Nm23/nucleoside diphosphate kinases (2000), J. Bioenerg. Biomembr., 32, 247-258.
[Kowluru 2002] Kowluru, A.; Tannous, M.; Chen, H.Q. Localization and characterization of the mitochondrial isoform of the nucleoside diphosphate kinase in the pancreatic beta cell: evidence for its complexation with mitochondrial succinyl-CoA synthetase (2002), Arch. Biochem. Biophys., 398, 160-169.
[Chopra 2003] Chopra, P.; Singh, A.; Koul, A.; Ramachandran, S.; Drlica, K.; Tyagi, A.K.; Singh, Y. Cytotoxic activity of nucleoside diphosphate kinase secreted from Mycobacterium tuberculosis (2003), Eur. J. Biochem., 270, 625-634.
[Tiwari 2004] Tiwari, S.; Kishan, K.V.; Chakrabarti, T.; Chakraborti, P.K. Amino acid residues involved in autophosphorylation and phosphotransfer activities are distinct in nucleoside diphosphate kinase from Mycobacterium tuberculosis (2004), J. Biol. Chem., 279, 43595-43603.
[Shin 2004] Shin, D.H.; In, J.G.; Lim, Y.P.; Hasunuma, K.; Choi, K.S. Molecular cloning and characterization of nucleoside diphosphate (NDP) kinases from Chinese cabbage (Brassica campestris) (2004), Mol. Cells, 17, 86-94.
[Kumar 2005] Kumar, P.; Verma, A.; Saini, A.K.; Chopra, P.; Chakraborti, P.K.; Singh, Y.; Chowdhury, S. Nucleoside diphosphate kinase from Mycobacterium tuberculosis cleaves single strand DNA within the human c-myc promoter in an enzyme-catalyzed reaction (2005), Nucleic Acids Res., 33, 2707-2714.
[Johansson 2004] Johansson, M.; Mackenzie-Hose, A.; Andersson, I.; Knorpp, C. Structure and mutational analysis of a plant mitochondrial nucleoside diphosphate kinase. Identification of residues involved in serine phosphorylation and oligomerization (2004), Plant Physiol., 136, 3034-3042.
[Valenti 2007] Valenti, D.; Vacca, R.A.; de Pinto, M.C.; De Gara, L.; Marra, E.; Passarella, S. In the early phase of programmed cell death in Tobacco Bright Yellow 2 cells the mitochondrial adenine nucleotide translocator, adenylate kinase and nucleoside diphosphate kinase are impaired in a reactive oxygen species-dependent manner (2007), Biochim. Biophys. Acta, 1767, 66-78.
[Hippe 2007] Hippe, H.J.; Luedde, M.; Lutz, S.; Koehler, H.; Eschenhagen, T.; Frey, N.; Katus, H.A.; Wieland, T.; Niroomand, F. Regulation of cardiac cAMP synthesis and contractility by nucleoside diphosphate kinase B/G protein beta gamma dimer complexes (2007), Circ. Res., 100, 1191-1199.
[Hammargren 2007a] Hammargren, J.; Salinas, T.; Marechal-Drouard, L.; Knorpp, C. The pea mitochondrial nucleoside diphosphate kinase cleaves DNA and RNA (2007), FEBS Lett., 581, 3507-3511.
[Yoshida 2006b] Yoshida, Y.; Hasunuma, K. Light-dependent subcellular localization of nucleoside diphosphate kinase-1 in Neurospora crassa (2006), FEMS Microbiol. Lett., 261, 64-68.
[Sharma 2007] Sharma, R.; Soll, J.; Boelter, B. Import and localisation of nucleoside diphosphate kinase 2 in chloroplasts (2007), J. Plant Res., 120, 451-456.
[Dorion 2006] Dorion, S.; Matton, D.P.; Rivoal, J. Characterization of a cytosolic nucleoside diphosphate kinase associated with cell division and growth in potato (2006), Planta, 224, 108-124.
[Mocan 2007] Mocan, I.; Georgescauld, F.; Gonin, P.; Thoraval, D.; Cervoni, L.; Giartosio, A.; Dabernat-Arnaud, S.; Crouzet, M.; Lacombe, M.; Lascu, I. Protein phosphorylation corrects the folding defect of the neuroblastoma (S120G) mutant of human nucleoside diphosphate kinase A/Nm23-H1 (2007), Biochem. J., 403, 149-156.
[Orlov 2007] Orlov, N.I.a.; Ishijima, Y.; Orlov, D.N.; Orlova, T.G.; Burstein, E.A.; Kimura, N. Investigation of chimerical and tagged forms of recombinant rat nucleoside diphosphate kinases alpha and beta. Interaction with rhodopsin-transducin complex and thermal stability (2007), Biochemistry (Moscow), 72, 835-842.
[Lipskaya 2008] Lipskaya, T.Y.; Voinova, V.V. Mitochondrial nucleoside diphosphate kinase: mode of interaction with the outer mitochondrial membrane and proportion of catalytic activity functionally coupled to oxidative phosphorylation (2008), Biochemistry (Moscow), 73, 321-331.
[Shi 2008] Shi, X.Z.; Zhao, X.F.; Wang, J.X. Molecular cloning and analysis of function of nucleoside diphosphate kinase (NDPK) from the scallop Chlamys farreri (2008), Biochemistry (Moscow), 73, 686-692.
[Rumjahn 2007] Rumjahn, S.M.; Javed, M.A.; Wong, N.; Law, W.E.; Buxton, I.L. Purinergic regulation of angiogenesis by human breast carcinoma-secreted nucleoside diphosphate kinase (2007), Br. J. Cancer, 97, 1372-1380.
[Mailloux 2008] Mailloux, R.J.; Darwich, R.; Lemire, J.; Appanna, V. The monitoring of nucleotide diphosphate kinase activity by blue native polyacrylamide gel electrophoresis (2008), Electrophoresis, 29, 1484-1489.
[Baughman 2008] Baughman, C.; Morin-Leisk, J.; Lee, T. Nucleoside diphosphate kinase B (NDKB) scaffolds endoplasmic reticulum membranes in vitro (2008), Exp. Cell Res., 314, 2702-2714.
[Miranda 2008a] Miranda, M.R.; Canepa, G.E.; Bouvier, L.A.; Pereira, C.A. Trypanosoma cruzi: multiple nucleoside diphosphate kinase isoforms in a single cell (2008), Exp. Parasitol., 120, 103-107.
[Tokarska-Schlattner 2008] Tokarska-Schlattner, M.; Boissan, M.; Munier, A.; Borot, C.; Mailleau, C.; Speer, O.; Schlattner, U.; Lacombe, M.L. The nucleoside diphosphate kinase D (NM23-H4) binds the inner mitochondrial membrane with high affinity to cardiolipin and couples nucleotide transfer with respiration (2008), J. Biol. Chem., 283, 26198-26207.
[Carrera 2007] Carrera, M.; Canas, B.; Pineiro, C.; Vazquez, J.; Gallardo, J.M. De novo mass spectrometry sequencing and characterization of species-specific peptides from nucleoside diphosphate kinase B for the classification of commercial fish species belonging to the family Merlucciidae (2007), J. Proteome Res., 6, 3070-3080.
[Kolli 2008] Kolli, B.K.; Kostal, J.; Zaborina, O.; Chakrabarty, A.M.; Chang, K.P. Leishmania-released nucleoside diphosphate kinase prevents ATP-mediated cytolysis of macrophages (2008), Mol. Biochem. Parasitol., 158, 163-175.
[Wang 2007] Wang, N.; Yoshida, Y.; Hasunuma, K. Catalase-1 (CAT-1) and nucleoside diphosphate kinase-1 (NDK-1) play an important role in protecting conidial viability under light stress in Neurospora crassa (2007), Mol. Genet. Genomics, 278, 235-242.
[Wieland 2007] Wieland, T. Interaction of nucleoside diphosphate kinase B with heterotrimeric G protein betagamma dimers: consequences on G protein activation and stability (2007), Naunyn Schmiedebergs Arch. Pharmacol., 374, 373-383.
[Hammargren 2007b] Hammargren, J.; Sundstroem, J.; Johansson, M.; Bergman, P.; Knorpp, C. On the phylogeny, expression and targeting of plant nucleoside diphosphate kinases (2007), Physiol. Plant., 129, 79-89.
[Hammargren 2008] Hammargren, J.; Rosenquist, S.; Jansson, C.; Knorpp, C. A novel connection between nucleotide and carbohydrate metabolism in mitochondria: sugar regulation of the Arabidopsis nucleoside diphosphate kinase 3a gene (2008), Plant Cell Rep., 27, 529-534.
[Johansson 2008] Johansson, M.; Hammargren, J.; Uppsaell, E.; MacKenzie, A.; Knorpp, C. The activities of nucleoside diphosphate kinase and adenylate kinase are influenced by their interaction (2008), Plant Sci., 174, 192-199.
[Tang 2008] Tang, L.; Kim, M.D.; Yang, K.S.; Kwon, S.Y.; Kim, S.H.; Kim, J.S.; Yun, D.J.; Kwak, S.S.; Lee, H.S. Enhanced tolerance of transgenic potato plants overexpressing nucleoside diphosphate kinase 2 against multiple environmental stresses (2008), Transgenic Res., 17, 705-715.
[Hetmann 2009] Hetmann, A.; Kowalczyk, S. Nucleoside diphosphate kinase isoforms regulated by phytochrome A isolated from oat coleoptiles (2009), Acta Biochim. Pol., 56, 143-153.
[Lipskaya 2009] Lipskaya, T.Y.; Voinova, V.V. Reversibility of nucleoside diphosphate kinase solubilization from the surface of the outer mitochondrial membrane (2009), Biochemistry, 74, 578-587.
[Schlattner 2009] Schlattner, U.; Tokarska-Schlattner, M.; Ramirez, S.; Brueckner, A.; Kay, L.; Polge, C.; Epand, R.F.; Lee, R.M.; Lacombe, M.L.; Epand, R.M. Mitochondrial kinases and their molecular interaction with cardiolipin (2009), Biochim. Biophys. Acta, 1788, 2032-2047.
[Treharne 2009] Treharne, K.J.; Best, O.G.; Mehta, A. The phosphorylation status of membrane-bound nucleoside diphosphate kinase in epithelia and the role of AMP (2009), Mol. Cell. Biochem., 329, 107-114.
[Francois-Moutal 2013] Francois-Moutal, L.; Maniti, O.; Marcillat, O.; Granjon, T. New insights into lipid-nucleoside diphosphate kinase-D interaction mechanism: protein structural changes and membrane reorganisation (2013), Biochim. Biophys. Acta, 1828, 906-915.
[Kihara 2011] Kihara, A.; Saburi, W.; Wakuta, S.; Kim, M.H.; Hamada, S.; Ito, H.; Imai, R.; Matsui, H. Physiological and biochemical characterization of three nucleoside diphosphate kinase isozymes from rice (Oryza sativa L.) (2011), Biosci. Biotechnol. Biochem., 75, 1740-1745.
[Miranda 2011] Miranda, M.R.; Camara, M.d.e..L.; Bouvier, L.A.; Pereira, C.A. TcNDPK2, a Trypanosoma cruzi microtubule-associated nucleoside diphosphate kinase (2011), Mol. Biochem. Parasitol., 177, 152-155.
[Haque 2010] Haque, M.E.; Yoshida, Y.; Hasunuma, K. ROS resistance in Pisum sativum cv. Alaska: the involvement of nucleoside diphosphate kinase in oxidative stress responses via the regulation of antioxidants (2010), Planta, 232, 367-382.
[Annesley 2011] Annesley, S.J.; Bago, R.; Bosnar, M.H.; Filic, V.; Marinovi?, M.; Weber, I.; Mehta, A.; Fisher, P.R. Dictyostelium discoideum nucleoside diphosphate kinase C plays a negative regulatory role in phagocytosis, macropinocytosis and exocytosis (2011), PLoS ONE, 6, e26024.
[Conery 2010] Conery, A.R.; Sever, S.; Harlow, E. Nucleoside diphosphate kinase Nm23-H1 regulates chromosomal stability by activating the GTPase dynamin during cytokinesis (2010), Proc. Natl. Acad. Sci. USA, 107, 15461-15466.
[Lopez-Zavala 2014] Lopez-Zavala, A.A.; Quintero-Reyes, I.E.; Carrasco-Miranda, J.S.; Stojanoff, V.; Weichsel, A.; Rudino-Pinera, E.; Sotelo-Mundo, R.R. Structure of nucleoside diphosphate kinase from pacific shrimp (Litopenaeus vannamei) in binary complexes with purine and pyrimidine nucleoside diphosphates (2014), Acta Crystallogr. Sect. F, 70, 1150-1154.
[Pereira 2014] Pereira, C.A.; Reigada, C.; Saye, M.; Digirolamo, F.A.; Miranda, M.R. Cytosolic Trypanosoma cruzi nucleoside diphosphate kinase generates large granules that depend on its quaternary structure (2014), Exp. Parasitol., 142, 43-50.
[Borthwick 2016] Borthwick, L.A.; Kerbiriou, M.; Taylor, C.J.; Cozza, G.; Lascu, I.; Postel, E.H.; Cassidy, D.; Trouve, P.; Mehta, A.; Robson, L.; Muimo, R. Role of interaction and nucleoside diphosphate kinase B in regulation of the cystic fibrosis transmembrane conductance regulator function by cAMP-dependent protein kinase A (2016), PLoS ONE, 11, e0149097.
[Qian 2014] Qian, L.; Liu, X. Purification, characterization and structure of nucleoside diphosphate kinase from Drosophila melanogaster (2014), Protein Expr. Purif., 103, 48-55.
[Hetmann 2016] Hetmann, A.; Wujak, M.; Kowalczyk, S. Protein transphosphorylation during the mutual interaction between phytochrome A and a nuclear isoform of nucleoside diphosphate kinase is regulated by red light (2016), Biochemistry (Moscow), 81, 1153-1162.
[Los Milagros Camara 2017] Los Milagros Camara, M.; Bouvier, L.; Reigada, C.; Digirolamo, F.A.; Saye, M.; Pereira, C.A. A novel stage-specific glycosomal nucleoside diphosphate kinase from Trypanosoma cruzi (2017), Folia Parasitol., 64, 0006 .
[Zhou 2017] Zhou, K.; Xia, J.; Wang, Y.; Ma, T.; Li, Z. A young seedling Stripe2 phenotype in rice is caused by mutation of a chloroplast-localized nucleoside diphosphate kinase 2 required for chloroplast biogenesis (2017), Genet. Mol. Biol., 40, 630-642 .
[Wang 2018] Wang, Z.; Ge, J.Q.; Chen, H.; Cheng, X.; Yang, Y.; Li, J.; Whitworth, R.J.; Chen, M.S. An insect nucleoside diphosphate kinase (NDK) functions as an effector protein in wheat - Hessian fly interactions (2018), Insect Biochem. Mol. Biol., 100, 30-38 .
[Adam 2020] Adam, K.; Lesperance, J.; Hunter, T.; Zage, P. The potential functional roles of NME1 histidine kinase activity in neuroblastoma pathogenesis (2020), Int. J. Mol. Sci., 21, 3319 .
[Gross 2017] Gross, S.; Devraj, K.; Feng, Y.; Macas, J.; Liebner, S.; Wieland, T. Nucleoside diphosphate kinase B regulates angiogenic responses in the endothelium via caveolae formation and c-Src-mediated caveolin-1 phosphorylation (2017), J. Cereb. Blood Flow Metab., 37, 2471-2484 .
[Luzarowski 2017] Luzarowski, M.; Kosmacz, M.; Sokolowska, E.; Jasinska, W.; Willmitzer, L.; Veyel, D.; Skirycz, A. Affinity purification with metabolomic and proteomic analysis unravels diverse roles of nucleoside diphosphate kinases (2017), J. Exp. Bot., 68, 3487-3499 .
[Lacombe 2018] Lacombe, M.L.; Tokarska-Schlattner, M.; Boissan, M.; Schlattner, U. The mitochondrial nucleoside diphosphate kinase (NDPK-D/NME4), a moonlighting protein for cell homeostasis (2018), Lab. Invest., 98, 582-588 .
[Reigada 2020] Reigada, C.; Saye, M.; Girolamo, F.D.; Valera-Vera, E.A.; Pereira, C.A.; Miranda, M.R. Role of Trypanosoma cruzi nucleoside diphosphate kinase 1 in DNA damage responses (2020), Mem. Inst. Oswaldo Cruz, 115, e200019 .
[Ye 2016] Ye, W.; Hu, S.; Wu, L.; Ge, C.; Cui, Y.; Chen, P.; Wang, X.; Xu, J.; Ren, D.; Dong, G.; Qian, Q.; Guo, L. White stripe leaf 12 (WSL12), encoding a nucleoside diphosphate kinase 2 (OsNDPK2), regulates chloroplast development and abiotic stress response in rice (Oryza sativa L.) (2016), Mol. Breed., 36, 57 .
[Dorion 2018] Dorion, S.; Rivoal, J. Plant nucleoside diphosphate kinase 1 A housekeeping enzyme with moonlighting activity (2018), Plant Signal. Behav., 13, e1475804 .
[Liu 2017] Liu, P.F.; Liu, Q.H.; Wu, Y.; Huang, J. Increased nucleoside diphosphate kinase activity induces white spot syndrome virus infection in Litopenaeus vannamei (2017), PLoS ONE, 12, e0175741 .
[Yamaguchi 2016] Yamaguchi, N.; Yoshinaga, M.; Kamino, K.; Ueki, T. Vanadium-binding ability of nucleoside diphosphate kinase from the vanadium-rich fan worm, Pseudopotamilla occelata (2016), Zool. Sci., 33, 266-271 .